2,2'-dichlorobiphenyl
Homo sapiens, Comparative Toxicogenomics Database, MeSH C012280

Interactions in context:
- 2,2'-dichlorobiphenyl inhibits the reaction [Metribolone results in increased activity of AR protein] (PMID 18324785)
